Regulon: Cobalamin regulon
Species: Sinorhizobium meliloti 1021
Database: RegPrecise 3
Biological process: Cobalamin biosynthesis
Effector: Adenosylcobalamin
Regulator family: RF00174
Regulog: Cobalamin - Rhizobiales
Regulator type: RNA regulatory element
Size: 7 genes in 4 operons
Method: comparative genomics reconstruction; positions are relative to the first gene's start codon

Regulated operons:
Operon btuF-btuC-btuD
  Element: CATTAACTGGGACCG... at -397 (score 118.6)
  btuF (SMb20056): Vitamin B12 ABC transporter, B12-binding component BtuF
  btuC (SMb20057): Vitamin B12 ABC transporter, permease component BtuC
  btuD (SMb20058): Vitamin B12 ABC transporter, ATPase component BtuD
Operon bluB
  Element: TGGCCATATGCCGCC... at -259 (score 92)
  bluB (SMc00166): Cobalamin biosynthesis protein BluB @ 5,6-dimethylbenzimidazole synthase, flavin destructase family
Operon cbtC
  Element: ATACCAGATCATGTG... at -261 (score 125.5)
  cbtC (SM_b20556): Predicted cobalt transporter CbtC
Operon ardX-frdX
  Element: TAGATGAGGACACTC... at -316 (score 103.1)
  ardX (SMc00982): Phenylpropionate dioxygenase and related ring-hydroxylating dioxygenases, large terminal subunit
  frdX (SMc00981): Flavodoxin reductases (ferredoxin-NADPH reductases) family 1
